Reaction: NADP+ + (R)-2,3-Dihydroxy-3-methylpentanoate <-> H+ + NADPH + (S)-2-Hydroxy-3-methyl-3-oxopentanoate (SABIO-RK)